MNXR201923: reaction in the MetaNetX namespace

Reaction: UTP (MNXM1101474) [side 1] + 5-methyl-UDP (MNXM83408) [side 2] = UTP (MNXM1101474) [side 2] + 5-methyl-UDP (MNXM83408) [side 1]
Mass and charge balanced. Transport between compartments.

The same reaction in each source database:
- Rhea 73527: 5-methyl-UDP(out) + UTP(in) = 5-methyl-UDP(in) + UTP(out)
